# hypoxia-inducible factor-1α (Hypoxia-inducible factor 1-alpha, HIF1A, UniProt Q16665)

Organism: Homo sapiens

## Function
Functions as a master transcriptional regulator of the adaptive response to hypoxia. Under hypoxic conditions, activates the transcription of over 40 genes, including erythropoietin, glucose transporters, glycolytic enzymes, vascular endothelial growth factor, HILPDA, and other genes whose protein products increase oxygen delivery or facilitate metabolic adaptation to hypoxia. Plays an essential role in embryonic vascularization, tumor angiogenesis and pathophysiology of ischemic disease. Heterodimerizes with ARNT; heterodimer binds to core DNA sequence 5'-TACGTG-3' within the hypoxia response element (HRE) of target gene promoters (By similarity). Activation requires recruitment of transcriptional coactivators such as CREBBP and EP300. Activity is enhanced by interaction with both, NCOA1 or NCOA2. Interaction with redox regulatory protein APEX seems to activate CTAD and potentiates activation by NCOA1 and CREBBP. Involved in the axonal distribution and transport of mitochondria in neurons during hypoxia.

## Reactions it takes part in
Proto-oncogene tyrosine-protein kinase Src SRC => hypoxia-inducible factor-1α
hypoxia-inducible factor-1α => Vascular endothelial growth factor A
hypoxia-inducible factor-1α => Fibroblast growth factor 2
hypoxia-inducible factor-1α => 72 kDa type IV collagenase MMP2	
hypoxia-inducible factor-1α => Endoglin ENG
hypoxia-inducible factor-1α => Erythropoietin
hypoxia-inducible factor-1α => Transcription factor SOX-2 SOX2

## Regulation
Prolyl 4-hydroxylase activates (+) hypoxia-inducible factor-1α
hypoxia-inducible factor-1α activates (+) Interleukin-1 beta